Increase, Fatty acid beta-oxidation leads to Decrease, Coupling of oxidative phosphorylation
Key event relationship 3676, AOP-Wiki
Upstream event: Increase, Fatty acid beta-oxidation
Downstream event: Decrease, Coupling of oxidative phosphorylation

Part of:
- Peroxisome proliferator-activated receptor alpha activation leading to early life stage mortality via reduced adenosine triphosphate (AOP 612)
- Peroxisome proliferator-activated receptor alpha activation leading to early life stage mortality via increased reactive oxygen species production (AOP 613)